Reaction: H2O + p-Nitrophenyl-beta-D-mannopyranoside <-> beta-D-Mannose + p-Nitrophenol (SABIO-RK)

Aspergillus niger: beta-mannosidase (EC 3.2.1.25), mndA (Q9UUZ3). Source: Hydrolytic properties of a beta-mannosidase purified from Aspergillus niger (PMID 10553664).
  p-Nitrophenyl-beta-D-mannopyranoside + H2O => p-Nitrophenol + beta-D-Mannose; rate law Michaelis-Menten; pH 4.5, 40 °C; Vmax 0.0005 katal g^-1, Km(p-Nitrophenyl-beta-D-mannopyranoside) 0.0003 M, concentration(p-Nitrophenyl-beta-D-mannopyranoside) 0.0001 to 0.004 M
Hordeum vulgare: beta-mannosidase (EC 3.2.1.25).
  p-Nitrophenyl-beta-D-mannopyranoside + H2O => p-Nitrophenol + beta-D-Mannose; rate law Michaelis-Menten; recombinant; pH 4, 30 °C; Km(p-Nitrophenyl-beta-D-mannopyranoside) 0.00025 ± 1e-05 M, concentration(p-Nitrophenyl-beta-D-mannopyranoside) 0.0001 to 0.09 M, kcat 3.06 ± 0.02 s^-1, kcat/Km(p-Nitrophenyl-beta-D-mannopyranoside) 1.27e+04 ± 200 M^-1 s^-1, concentration(unknown compound) 2e-08 to 1e-07 M
Oryza sativa: beta-glucosidase (EC 3.2.1.21), BGLU26 (A3BMZ5). Source: Rice family GH1 glycoside hydrolases with beta-D-glucosidase and beta-D-mannosidase activities (PMID 19766588).
  p-Nitrophenyl-beta-D-mannopyranoside + H2O => p-Nitrophenol + beta-D-Mannose; tissue seedling; rate law Michaelis-Menten; recombinant; pH 4.5, 40 °C; kcat/Km(p-Nitrophenyl-beta-D-mannopyranoside) 2110 ± 200 M^-1 s^-1, concentration(p-Nitrophenyl-beta-D-mannopyranoside) 0.0001 to 0.09 M, concentration(unknown compound) 2e-08 to 1e-07 M, kcat 1.1 ± 0.03 s^-1, Km(p-Nitrophenyl-beta-D-mannopyranoside) 0.00052 ± 4e-05 M
Oryza sativa: beta-glucosidase (EC 3.2.1.21), BGLU7 (Q75I93). Source: Structural and enzymatic characterization of Os3BGlu6, a rice beta-glucosidase hydrolyzing hydrophobic glycosides and (1->3)- and (1->2)-linked disaccharides (PMID 19587102).
  H2O + p-Nitrophenyl-beta-D-mannopyranoside => beta-D-Mannose + p-Nitrophenol
  values for wildtype BGLu6, pH 5.0, 30.0 °C: kcat/Km(p-Nitrophenyl-beta-D-mannopyranoside) 60 M^-1 s^-1
  values for wildtype BGLu7, pH 5.0, 30.0 °C: kcat/Km(p-Nitrophenyl-beta-D-mannopyranoside) 1010 M^-1 s^-1
Oryza sativa: beta-glucosidase (EC 3.2.1.21), BGLU8 (Q75I94). Source: Rice family GH1 glycoside hydrolases with beta-D-glucosidase and beta-D-mannosidase activities (PMID 19766588).
  H2O + p-Nitrophenyl-beta-D-mannopyranoside => beta-D-Mannose + p-Nitrophenol; tissue seedling; rate law Michaelis-Menten; recombinant; pH 5, 30 °C; kcat 0.24 ± 0.03 s^-1, Km(p-Nitrophenyl-beta-D-mannopyranoside) 0.0016 ± 0.0003 M, kcat/Km(p-Nitrophenyl-beta-D-mannopyranoside) 160 ± 50 M^-1 s^-1, concentration(p-Nitrophenyl-beta-D-mannopyranoside) 0.0001 to 0.09 M, concentration(unknown compound) 2e-08 to 1e-07 M
Thermobifida fusca: beta-mannosidase (EC 3.2.1.25).
  H2O + p-Nitrophenyl-beta-D-mannopyranoside => beta-D-Mannose + p-Nitrophenol; recombinant; pH 7, 50 °C; concentration(p-Nitrophenyl-beta-D-mannopyranoside) 9e-05 to 0.0009 M, Km(p-Nitrophenyl-beta-D-mannopyranoside) 0.00018 ± 1.25e-05 M, Vmax 9.933e-05 ± 4.333e-06 mol s^-1 g^-1
  p-Nitrophenyl-beta-D-mannopyranoside + H2O => beta-D-Mannose + p-Nitrophenol; rate law Product inhibition; recombinant; pH 7, 50 °C; concentration(p-Nitrophenyl-beta-D-mannopyranoside) 9e-05 to 0.0009 M, concentration(beta-D-Mannose) 0.00275 to 0.0275 M, Ki(beta-D-Mannose) 0.0055 M